Pathway figure: Proposed biosynthetic pathway for thaxtomin A
Paper: Heteroatom–Heteroatom Bond Formation in Natural Product Biosynthesis. Abraham J. Waldman, et al. Chem Rev. ;117(8):5784-5863. PMC5534343, Scheme 25
Text mining of the figure suggests these Homo sapiens genes: ELL
